Reaction: NADH + H+ + CO2 + 5-Acetamidopentanoate <-> NAD+ + H2O + 6-Acetamido-2-oxohexanoate (SABIO-RK)